RNU11 (Homo sapiens): relations recorded in Comparative Toxicogenomics Database

RNU11 is affected by 17beta-estradiol [PMID 22950660, 24877718]; Didecyldimethylammonium [PMID 32763356]; Lactic Acid [PMID 30851411]; PhIP [PMID 24877718]; Resveratrol [PMID 20637737]; benzo[a]pyrene [PMID 27901495]; bisphenol A [PMID 30903817]; methylisothiazolinone [PMID 31629900]; progesterone [PMID 22950660]; sodium arsenite [PMID 25266719]; testosterone [PMID 33359661]; versicolorin A [PMID 32106047].